 (BioModels MODEL2408040003): *Phenylalanine, Tyrosine, Tryptophan biosynthesis
Organism: an unnamed organism
2 reactions and 3 genes.

reaction | equation | compartment | EC | gene rule | PMID
Phenylalanyl-tRNA synthetase | ATP + L_Phenylalanine + tRNA Phe -> AMP + Diphosphate + L Phenylalanyl tRNA Phe | cytosol | 6.1.1.20 | LdBPK_191010 and LdBPK_320920 | -
Tyrosyl-tRNA synthetase | ATP + tRNA_Tyr + L_Tyrosine -> AMP + Diphosphate + L Tyrosyl tRNA Tyr | cytosol | 6.1.1.1 | LdBPK_141460 | -

Genes: LdBPK_191010, LdBPK_320920, LdBPK_141460